# GABA shunt (GLUDEG-I-PWY)

Organism: Pseudomonas aeruginosa PAO1
Source: PAMDB

## Proteins
4-aminobutyrate aminotransferase (gabT, PA0266); Succinate-semialdehyde dehydrogenase [NADP+] (gabD, PA0265)

## Metabolites
ammonium; NAD+; H2O; succinate; NADH; H+; CO2; 2-oxoglutarate; 4-aminobutanoate; succinate+semialdehyde; L-glutamate